UMP biosynthesis I

Organism: Arabidopsis thaliana
Source: AraCyc 15.0

Steps:
1. 2 ATP + L-glutamine + hydrogencarbonate + H2O => 2 H+ + L-glutamate + 2 ADP + phosphate + carbamoyl phosphate (EC 6.3.5.5; CARBPSYN-RXN)
   enzyme: carbamoylphosphate synthase, encoded by AT1G29900.1 + AT3G27740.1; evidence: author statement, PMID 19555410
2. L-aspartate + carbamoyl phosphate => H+ + N-carbamoyl-L-aspartate + phosphate (EC 2.1.3.2; ASPCARBTRANS-RXN)
   enzyme: aspartate carbamoyltransferase, encoded by AT3G20330.1; evidence: experimental, PMID 8041358
3. H+ + N-carbamoyl-L-aspartate => (S)-dihydroorotate + H2O (EC 3.5.2.3; DIHYDROOROT-RXN)
   enzyme: dihydroorotase, encoded by AT4G22930.1; evidence: computational, experimental, PMID 12369616
4. an electron-transfer quinone + (S)-dihydroorotate [in] => an electron-transfer quinol + orotate [in] (EC 1.3.5.2; DIHYDROOROTATE-DEHYDROGENASE-RXN; location: inner membrane (sensu Gram-negative Bacteria))
   enzyme: dihydroorotate dehydrogenase (quinone), encoded by AT5G23300.1; evidence: computational
5. 5-phospho-α-D-ribose 1-diphosphate + orotate => orotidine 5'-phosphate + diphosphate (EC 2.4.2.10; OROPRIBTRANS-RXN)
   enzyme: UMP synthase (orotate phosphoribosyltransferase), encoded by AT3G54470.1; evidence: experimental, PMID 8041358
6. H+ + orotidine 5'-phosphate => CO2 + UMP (EC 4.1.1.23; OROTPDECARB-RXN)
   enzyme: UMP synthase (orotidine-5'-phosphate decarboxylase activity), encoded by AT3G54470.1; evidence: computational, experimental, PMID 8041358

Genes (6): CARB, CARA, PYRB, PYR4, PYRD, AT3G54470

Identifier: PWY-5686
Synonyms: uridine-5'-phosphate biosynthesis I; de novo biosynthesis of uridine-5'-phosphate I; de novo biosynthesis of uridine-5'-monophosphate I
Pathway class: UMP Biosynthesis
Part of: superpathway of pyrimidine deoxyribonucleotides de novo biosynthesis; superpathway of pyrimidine ribonucleotides de novo biosynthesis
Linked pathways: L-glutamine -> L-glutamine biosynthesis I; L-aspartate -> L-aspartate biosynthesis; UMP -> UTP and CTP de novo biosynthesis; 5-phospho-α-D-ribose 1-diphosphate -> PRPP Biosynthesis
Key reactions: DIHYDROOROTATE-DEHYDROGENASE-RXN
Evidence: experimental
References: PMID 16669783

Summary:
General Background

Pyrimidine and purine nucleoside triphosphates are the activated precursors of DNA and RNA. The pyrimidine deoxyribonucleoside triphosphates dCTP and dTTP are incorporated into DNA while the pyrimidine ribonucleoside triphosphates CTP and UTP are incorporated into RNA. In addition, mono- or diphosphorylated forms of pyrimidine nucleotides activate other molecules, as in CMP-3-deoxy-β-D-manno-octulosonate, UDP-α-D-glucose, and dTDP-α-D-fucopyranose, for use in biosynthesis of polysaccharides, glycoproteins and phospholipids [PMID 9576794, 12369616, 16024685, 16669783].

The de novo biosynthetic pathways of pyrimidine nucleotides consume relatively large amounts of high energy phosphate and reducing power, and thus organisms prefer to use salvage pathways when possible. Salvage pathways reutilize exogenous free bases and nucleosides, and some of the resulting pyrimidine nucleotides can enter the de novo biosynthesis pathways to form other nucleotides (see pyrimidine ribonucleosides salvage I, pyrimidine nucleobases salvage I and pyrimidine deoxyribonucleosides salvage).However, the de novo biosynthetic pathways are necessary when exogenous precursors are limiting. In order to conserve resources, the de novo pathways are regulated both by allosteric enzymes and at the gene expression level. These essential, evolutionarily conserved biosynthetic and salvage pathways are found in both prokaryotes and eukaryotes.

L-aspartate, a precursor of pyrimidine ribonucleotides, is derived from oxaloacetate, which is generated in the TCA cycle.

About This Pathway

The de novo pyrimidine nucleotide biosynthetic pathway converts hydrogencarbonate, L-glutamine, L-aspartate and 5-phospho-α-D-ribose 1-diphosphate (PRPP) to UMP (uridine 5'-monophosphate), a pyrimidine nucleotide that can be subsequently converted to all other pyrimidine nucleotides (see UTP and CTP de novo biosynthesis).

The first enzyme, EC 6.3.5.5, carbamoyl-phosphate synthase (glutamine-hydrolysing), forms carbamoyl phosphate, which is not only an intermediate of pyrimidine synthesis but also a precursor for the synthesis of amino acids such as L-arginine, L-citrulline and L-canavanine. The pathway continues with the condensation of carbamoyl phosphate with L-aspartate to form N-carbamoyl-L-aspartate [PMID 8041358]. The products is cyclized to (S)-dihydroorotate, the first intermediate that contains a pyrimidine ring.

The next step, the oxidation of (S)-dihydroorotate to orotate is carried out by different enzymes in different organisms. In general, Gram-positive bacteria and fungi contain class 1 enzymes, which are cytosolic, include FMN cofators, and use fumarate or NAD(P)+ as electron acceptors (EC 1.3.98.1, dihydroorotate dehydrogenase (fumarate), EC 1.3.1.14, dihydroorotate dehydrogenase (NAD+), or EC 1.3.1.15, dihydroorotate dehydrogenase (NADP+)). Gram-negative bacteria and eukaryotes possess class 2 enzymes, which are membrane bound and use a quinone as electron acceptor (EC 1.3.5.2).

The final two steps, the condensation of orotate with PRPP forming orotidine 5'-phosphate (OMP) followed by the decarboylation of OMP to UMP, are carried out by the enzymes EC 2.4.2.10, orotate phosphoribosyltransferase and EC 4.1.1.23, orotidine-5′-phosphate decarboxylase. The last step is considered the rate-limiting step of the overall de novo biosynthesis of pyrimidine nucleotides [PMID 7579161].

In plants, the two initial enzymatic reactions of this pathway occur in the plastids, while all of the remaining reactions occur in the cytosol and mitochondria [PMID 22474184]. This implies that N-carbamoyl-L-aspartate must be exported from the plastids. A plastidic nucleobase transporter specific for uracil (a precursor for pyrimidine salvage pathways) has been reported [PMID 22474184]. Since the reaction catalyzed by dihydroorotate dehydrogenase occurs in the mitochondria, transporters for both (S)-dihydroorotate and orotate must exist, although they have not been identified yet.

The de novo biosynthesis of pyrimidine nucleotides appears to be one of the most ancient biochemical pathways as it is evolutionary conserved in all species. Although the enzymatic steps in this pathway are conserved throughout all organisms (with the exception of the oxidation of (S)-dihydroorotate to orotate), some differences in the enzymes do exist. For example, in plants and bacteria the three steps leading from carbamoyl phosphate to orotate are catalyzed by three different proteins, while in mammals they are catalyzed by the single multifunctional CAD protein [PMID 8619816]. Similarly, the last two steps of the pathway are carried out by a bi-functional enzyme (UMP synthase) in plants and animals [PMID 2876681, 7579161, 9878395] whereas bacteria express two separate proteins for that purpose.
